Impdh2 (MGI:MGI:109367)
GO-CAM causal activity model. Organism: Mus musculus.

Annotated activities:
- Impdh2 has IMP dehydrogenase activity [direct assay: PMID 12944494]
- Impdh2 acts causally upstream of or within purine nucleotide biosynthetic process [mutant phenotype: PMID 12944494]
- Impdh2 acts causally upstream of or within cellular response to interleukin-4 [direct assay: PMID 9798653]
- Impdh2 acts causally upstream of or within lymphocyte proliferation [mutant phenotype: PMID 12944494]